Relations of Homo sapiens LTB4R2 in PhosphoSitePlus, through Pathway Commons

LTB4R2 has its phosphorylation controlled by AKT1 [PMID 22044535, 23928309].